keto-D-tagatose 1-phosphate (cpd47846) in ModelSEED biochemistry

formula C6H11O9P, charge -2, mass 258.121; SMILES O=C(COP(=O)([O-])[O-])[C@@H](O)[C@@H](O)[C@H](O)CO; InChIKey ZKLLSNQJRLJIGT-PQLUHFTBSA-L

MetaCyc CPD-24490

Consumed in:
- keto-D-tagatose 1-phosphate <=> alpha-D-tagatopyranose 1-phosphate (rxn57187)
- keto-D-tagatose 1-phosphate <=> D-tagatofuranose 1-phosphate (rxn59088)